# Caryophyllene epoxide
KEGG compound C16908
Also called: Caryophyllene oxide

Properties:
* Formula: C15H24O
* Exact mass: 220.1827
* Mol weight: 220.35

Classification:
* Lipids > PR  Prenol lipids > PR01 Isoprenoids > PR0103 C15 isoprenoids (sesquiterpenes) > PR010312 Caryophyllane sesquiterpenoids

Cross-references:
* CAS: 1139-30-6
* PubChem: 96023401
* KNApSAcK: C00012483
* NIKKAJI: J38.590E
